3-oxoacyl-[acyl-carrier-protein] reductase
Rhea reaction RHEA:17397

Enzyme classification: EC 1.1.1.100, 3-oxoacyl-[acyl-carrier-protein] reductase
Equation: a (3R)-hydroxyacyl-[ACP] + NADP(+) = a 3-oxoacyl-[ACP] + NADPH + H(+)
Participants:
- a (3R)-hydroxyacyl-[ACP]: GENERIC:9945; reactive part (3R)-hydroxyacyl-pantetheine-4-phosphorylserine residue (CHEBI:78827)
- NADP(+) [NADP(3−)]: CHEBI:58349; formula C21H25N7O17P3, charge -3; SMILES NC(=O)c1ccc[n+]([C@@H]2O[C@H](COP(=O)([O-])OP(=O)([O-])OC[C@H]3O[C@@H](n4cnc5c(N)ncnc54)[C@H](OP(=O)([O-])[O-])[C@@H]3O)[C@@H](O)[C@H]2O)c1
- a 3-oxoacyl-[ACP]: GENERIC:9916; reactive part O-(S-3-oxoacylpantetheine-4'-phosphoryl)-L-serine residue (CHEBI:78776)
- NADPH [NADPH(4−)]: CHEBI:57783; formula C21H26N7O17P3, charge -4; SMILES NC(=O)C1=CN([C@@H]2O[C@H](COP(=O)([O-])OP(=O)([O-])OC[C@H]3O[C@@H](n4cnc5c(N)ncnc54)[C@H](OP(=O)([O-])[O-])[C@@H]3O)[C@@H](O)[C@H]2O)C=CC1
- H(+) [hydron]: CHEBI:15378; formula H, charge 1; SMILES [H+]
Reaction SMILES (left to right): *N[C@@H](COP(=O)([O-])OCC(C)(C)[C@@H](O)C(=O)NCCC(=O)NCCSC(=O)C[C@@H](*)O)C(*)=O.NC(=O)C1=CC=C[N+]([C@@H]2O[C@H](COP(=O)([O-])OP(=O)([O-])OC[C@H]3O[C@@H](N4C=NC5=C4N=CN=C5N)[C@H](OP(=O)([O-])[O-])[C@@H]3O)[C@@H](O)[C@H]2O)=C1>>*N[C@@H](COP(=O)([O-])OCC(C)(C)[C@@H](O)C(=O)NCCC(=O)NCCSC(=O)CC(*)=O)C(*)=O.NC(=O)C1=CN([C@@H]2O[C@H](COP(=O)([O-])OP(=O)([O-])OC[C@H]3O[C@@H](N4C=NC5=C4N=CN=C5N)[C@H](OP(=O)([O-])[O-])[C@@H]3O)[C@@H](O)[C@H]2O)C=CC1.[H+]
Status: approved, chemically balanced.
Gene Ontology function: GO:0004316 3-oxoacyl-[acyl-carrier-protein] reductase (NADPH) activity
Cross-references: EcoCyc 3-OXOACYL-ACP-REDUCT-RXN; MetaCyc 3-OXOACYL-ACP-REDUCT-RXN; KEGG R02767

Enzymes curated in Swiss-Prot (75 proteins, 61 organisms):
- Escherichia coli (strain K12): fabG, 3-oxoacyl-[acyl-carrier-protein] reductase FabG (P0AEK2; physiological direction right-to-left; experimental; PMID:10629181, PMID:7592873, PMID:8631920, PMID:8910376)
- Homo sapiens (Human): FASN, Fatty acid synthase (P49327; physiological direction right-to-left; experimental; PMID:26851298, PMID:7567999, PMID:8962082, PMID:9356448); CBR4, 3-oxoacyl-[acyl-carrier-protein] reductase (Q8N4T8; physiological direction right-to-left; experimental; PMID:25203508)
- Aggregatibacter actinomycetemcomitans (Actinobacillus actinomycetemcomitans) (Haemophilus actinomycetemcomitans): fabG, 3-oxoacyl-[acyl-carrier-protein] reductase FabG (P70720)
- Aquifex aeolicus (strain VF5): fabG, 3-oxoacyl-[acyl-carrier-protein] reductase FabG (O67610)
- Arabidopsis thaliana (Mouse-ear cress): At1g24360, 3-oxoacyl-[acyl-carrier-protein] reductase, chloroplastic (P33207)
- Aspergillus nidulans (Emericella nidulans): fasA, Fatty acid synthase subunit alpha (P78615)
- Aspergillus nidulans (strain FGSC A4 / ATCC 38163 / CBS 112.46 / NRRL 194 / M139) (Emericella nidulans): stcJ, Fatty acid synthase alpha subunit stcJ (Q00681; by similarity); atnF, Fatty acid synthase subunit alpha (Q5AV00; by similarity); pkiB, Fatty acid synthase alpha subunit pkiB (Q5B7V0; by similarity)
- Aspergillus oryzae (strain ATCC 42149 / RIB 40) (Yellow koji mold): oryfasA, Fatty acid synthase subunit alpha (Q2TXF0; by similarity)
- Aspergillus parasiticus (strain ATCC 56775 / NRRL 5862 / SRRC 143 / SU-1): aflA, Fatty acid synthase alpha subunit aflA (Q8TGA2; curator inference; PMID:16256699)
- Bacillus subtilis (strain 168): fabG, 3-oxoacyl-[acyl-carrier-protein] reductase FabG (P51831)
- Bos taurus (Bovine): CBR4, 3-oxoacyl-[acyl-carrier-protein] reductase (A4IFA7; physiological direction right-to-left; by similarity); FASN, Fatty acid synthase (Q71SP7; physiological direction right-to-left; curator inference; PMID:16772574)
- Brassica napus (Rape): 3-oxoacyl-[acyl-carrier-protein] reductase (P27582); gbkr1, 3-oxoacyl-[acyl-carrier-protein] reductase 1, chloroplastic (Q93X62); bkr2, 3-oxoacyl-[acyl-carrier-protein] reductase 2, chloroplastic (Q93X67); bkr1, 3-oxoacyl-[acyl-carrier-protein] reductase 5, chloroplastic (Q93X68); bkr4, 3-oxoacyl-[acyl-carrier-protein] reductase 4 (Q949M2); bkr3, 3-oxoacyl-[acyl-carrier-protein] reductase 3, chloroplastic (Q949M3)
- Buchnera aphidicola subsp. Acyrthosiphon pisum (strain APS) (Acyrthosiphon pisum symbiotic bacterium): fabG, 3-oxoacyl-[acyl-carrier-protein] reductase FabG (P57432)
- Buchnera aphidicola subsp. Baizongia pistaciae (strain Bp): fabG, 3-oxoacyl-[acyl-carrier-protein] reductase FabG (Q89AG9)
- Buchnera aphidicola subsp. Schizaphis graminum (strain Sg): fabG, 3-oxoacyl-[acyl-carrier-protein] reductase FabG (Q8K9J5)
- Candida albicans (Yeast): FAS2, Fatty acid synthase subunit alpha (P43098)
- Chlamydia muridarum (strain MoPn / Nigg): fabG, 3-oxoacyl-[acyl-carrier-protein] reductase FabG (Q9PKF7)
- Chlamydia pneumoniae (Chlamydophila pneumoniae): fabG, 3-oxoacyl-[acyl-carrier-protein] reductase FabG (Q9Z8P2)
- Chlamydia trachomatis serovar D (strain ATCC VR-885 / DSM 19411 / UW-3/Cx): fabG, 3-oxoacyl-[acyl-carrier-protein] reductase FabG (P38004)
- Cochliobolus carbonum (Maize leaf spot fungus) (Bipolaris zeicola): TOXH, Fatty acid synthase subunit alpha (S5NIA2; by similarity)
- Cuphea lanceolata (Cigar flower): CLKR27, 3-oxoacyl-[acyl-carrier-protein] reductase, chloroplastic (P28643)
- Dothistroma septosporum (Red band needle blight fungus) (Mycosphaerella pini): hexA, Fatty acid synthase alpha subunit hexA (A7TUG9; by similarity)
- Dothistroma septosporum (strain NZE10 / CBS 128990) (Red band needle blight fungus) (Mycosphaerella pini): hexA, Fatty acid synthase alpha subunit hexA (M2YJJ3; by similarity)
- Gallus gallus (Chicken): FASN, Fatty acid synthase (P12276; physiological direction right-to-left; curator inference; PMID:3182791, PMID:6361031, PMID:6654913)
- Gibberella zeae (strain ATCC MYA-4620 / CBS 123657 / FGSC 9075 / NRRL 31084 / PH-1) (Wheat head blight fungus) (Fusarium graminearum): FG00036, Fatty acid synthase subunit alpha (I1R9A6; by similarity)
- Haemophilus influenzae (strain ATCC 51907 / DSM 11121 / KW20 / Rd): fabG, 3-oxoacyl-[acyl-carrier-protein] reductase FabG (P43713)
- Lachancea kluyveri (Yeast) (Saccharomyces kluyveri): FAS2, Fatty acid synthase subunit alpha (Q765N2)
- Lodderomyces parapsilosis (strain CDC 317 / ATCC MYA-4646) (Yeast) (Candida parapsilosis): FAS2, Fatty acid synthase subunit alpha (G8BAW7)
- Monascus ruber (Mold): pigJ, Fatty acid synthase alpha subunit pigJ (A0A1D5AG16; by similarity)
- Mus musculus (Mouse): Fasn, Fatty acid synthase (P19096; physiological direction right-to-left; by similarity); Cbr4, 3-oxoacyl-[acyl-carrier-protein] reductase (Q91VT4; physiological direction right-to-left; by similarity)
- Mycobacterium avium: mabA, 3-oxoacyl-[acyl-carrier-protein] reductase MabA (O07399; physiological direction right-to-left; by similarity)
- Mycobacterium bovis (strain ATCC BAA-935 / AF2122/97): mabA, 3-oxoacyl-[acyl-carrier-protein] reductase MabA (P0A5Y5; physiological direction right-to-left; by similarity)
- Mycobacterium tuberculosis (strain ATCC 25618 / H37Rv): mabA, 3-oxoacyl-[acyl-carrier-protein] reductase MabA (P9WGT3; physiological direction right-to-left; curator inference; PMID:19685079)
- Mycobacterium tuberculosis (strain CDC 1551 / Oshkosh): mabA, 3-oxoacyl-[acyl-carrier-protein] reductase MabA (P9WGT2; physiological direction right-to-left; by similarity)
- Mycolicibacterium smegmatis (strain ATCC 700084 / mc(2)155) (Mycobacterium smegmatis): mabA, 3-oxoacyl-[acyl-carrier-protein] reductase MabA (P71534; physiological direction right-to-left; by similarity)
- Penicillium patulum (Penicillium griseofulvum): FAS2, Fatty acid synthase subunit alpha (P15368)
- Persea americana (Avocado): 3-oxoacyl-[acyl-carrier-protein] reductase (P27583)
- Pseudomonas aeruginosa (strain ATCC 15692 / DSM 22644 / CIP 104116 / JCM 14847 / LMG 12228 / 1C / PRS 101 / PAO1): fabG, 3-oxoacyl-[acyl-carrier-protein] reductase FabG (O54438); rhlG, Rhamnolipids biosynthesis 3-oxoacyl-[acyl-carrier-protein] reductase (Q9RPT1)
- Rattus norvegicus (Rat): Fasn, Fatty acid synthase (P12785; physiological direction right-to-left; curator inference; PMID:15715522, PMID:8250834, PMID:8756713); Cbr4, 3-oxoacyl-[acyl-carrier-protein] reductase (Q7TS56; physiological direction right-to-left; by similarity)
- Rickettsia bellii (strain RML369-C): fabG, 3-oxoacyl-[acyl-carrier-protein] reductase FabG (Q1RKB7)
- Rickettsia conorii (strain ATCC VR-613 / Malish 7): fabG, 3-oxoacyl-[acyl-carrier-protein] reductase FabG (Q92GE0)
- Rickettsia felis (strain ATCC VR-1525 / URRWXCal2) (Rickettsia azadi): fabG, 3-oxoacyl-[acyl-carrier-protein] reductase FabG (Q4UK62)
- Rickettsia prowazekii (strain Madrid E): fabG, 3-oxoacyl-[acyl-carrier-protein] reductase FabG (P50941)
- Rickettsia typhi (strain ATCC VR-144 / Wilmington): fabG, 3-oxoacyl-[acyl-carrier-protein] reductase FabG (Q68VY7)
- Saccharomyces cerevisiae (strain ATCC 204508 / S288c) (Baker's yeast): FAS2, Fatty acid synthase subunit alpha (P19097); OAR1, 3-oxoacyl-[acyl-carrier-protein] reductase (P35731)
- Salmonella typhi: fabG, 3-oxoacyl-[acyl-carrier-protein] reductase FabG (P0A2D0)
- Salmonella typhimurium (strain LT2 / SGSC1412 / ATCC 700720): fabG, 3-oxoacyl-[acyl-carrier-protein] reductase FabG (P0A2C9)
- Schizosaccharomyces pombe (strain 972 / ATCC 24843) (Fission yeast): oar2, 3-oxoacyl-[acyl-carrier-protein] reductase (O42866); fas2, Fatty acid synthase subunit alpha (Q10289)
- Shigella flexneri: fabG, 3-oxoacyl-[acyl-carrier-protein] reductase FabG (P0AEK3)
- Staphylococcus aureus (strain COL): fabG, 3-oxoacyl-[acyl-carrier-protein] reductase FabG (Q5HGK2)
- Staphylococcus aureus (strain MRSA252): fabG, 3-oxoacyl-[acyl-carrier-protein] reductase FabG (Q6GHK4)
- Staphylococcus aureus (strain MSSA476): fabG, 3-oxoacyl-[acyl-carrier-protein] reductase FabG (Q6G9Y2)
- Staphylococcus aureus (strain MW2): fabG, 3-oxoacyl-[acyl-carrier-protein] reductase FabG (P0A0I0)
- Staphylococcus aureus (strain Mu50 / ATCC 700699): fabG, 3-oxoacyl-[acyl-carrier-protein] reductase FabG (P0A0H9)
- Staphylococcus aureus (strain N315): fabG, 3-oxoacyl-[acyl-carrier-protein] reductase FabG (P99093)
- Staphylococcus epidermidis (strain ATCC 12228 / FDA PCI 1200): fabG, 3-oxoacyl-[acyl-carrier-protein] reductase FabG (Q8CPI3)
- Staphylococcus epidermidis (strain ATCC 35984 / DSM 28319 / BCRC 17069 / CCUG 31568 / BM 3577 / RP62A): fabG, 3-oxoacyl-[acyl-carrier-protein] reductase FabG (Q5HPW0)
- Synechocystis sp. (strain ATCC 27184 / PCC 6803 / Kazusa): fabG, 3-oxoacyl-[acyl-carrier-protein] reductase (P73574; curator inference; PMID:26358291)
- Thermotoga maritima (strain ATCC 43589 / DSM 3109 / JCM 10099 / NBRC 100826 / MSB8): fabG, 3-oxoacyl-[acyl-carrier-protein] reductase FabG (Q9X248)
- Vibrio cholerae serotype O1 (strain ATCC 39315 / El Tor Inaba N16961): fabG, 3-oxoacyl-[acyl-carrier-protein] reductase FabG (Q9KQH7)
- Vibrio harveyi (Beneckea harveyi): fabG, 3-oxoacyl-[acyl-carrier-protein] reductase FabG (P55336)

Literature: PMID:4561013, PMID:6756317, PMID:4381013
